caraway oil
Rattus norvegicus, Comparative Toxicogenomics Database, MeSH C104525

Interactions in context:
- caraway oil inhibits the reaction [Ethanol affects the expression of BAX mRNA] (PMID 25859307)
- caraway oil inhibits the reaction [Ethanol affects the expression of BAX protein] (PMID 25859307)
- caraway oil inhibits the reaction [Ethanol affects the expression of BCL2 mRNA] (PMID 25859307)
- caraway oil inhibits the reaction [Ethanol affects the expression of BCL2 protein] (PMID 25859307)
- caraway oil inhibits the reaction [Ethanol results in increased cleavage of CASP3 protein] (PMID 25859307)
- caraway oil inhibits the reaction [Ethanol results in increased cleavage of CASP8 protein] (PMID 25859307)
- caraway oil inhibits the reaction [Ethanol results in increased cleavage of CASP9 protein] (PMID 25859307)
- caraway oil inhibits the reaction [Ethanol results in increased activity of GPT protein] (PMID 25859307)
- caraway oil inhibits the reaction [Ethanol results in increased expression of IL6] (PMID 25859307)
- caraway oil inhibits the reaction [Ethanol results in increased expression of TNF] (PMID 25859307)

Effects on cell and tissue processes:
- caraway oil inhibits the reaction [Ethanol results in increased alkaline phosphatase activity], in Serum (PMID 25859307)
- caraway oil inhibits the reaction [Ethanol results in increased D-alanine:2-oxoglutarate aminotransferase activity], in Serum (PMID 25859307)
- caraway oil inhibits the reaction [Ethanol results in decreased glutathione biosynthetic process], in Liver (PMID 25859307)
- caraway oil inhibits the reaction [Ethanol results in decreased glutathione biosynthetic process], in Kidney (PMID 25859307)
